sddw (PW122241)

Organism: Andro
Category: Metabolic

Summary:
sffer

Compounds and other labels in the diagram:
 (2Z)-2-aminobut-2-enoate; 1-Methylhistidine;  2-(2-methylpyridin-3-yl)ethanol;  2-C-Methyl-D-erythritol-2,4-cyclodiphosphate